pinolenic acid (18:3(5Z,9Z,12Z)) (cpd30418) in ModelSEED biochemistry

Formed in:
- H2O + Triacylglycerol (16:0/18:1(11Z)/18:3(5Z,9Z,12Z)) <=> H+ + 1,2-Diacyl-sn-glycerol (1-hexadecanoyl,2-(11Z)-octadecenoyl, 16:0/18:1(11Z)) + pinolenic acid (18:3(5Z,9Z,12Z)) (rxn35097)
- H2O + Triacylglycerol (16:0/18:1(9Z)/18:3(5Z,9Z,12Z)) <=> H+ + 1,2-Diacyl-sn-glycerol (1-hexadecanoyl,2-(9Z)-octadecenoyl, 16:0/18:1(9Z)) + pinolenic acid (18:3(5Z,9Z,12Z)) (rxn35103)
- H2O + Triacylglycerol (18:0/18:1(9Z)/18:3(5Z,9Z,12Z)) <=> H+ + 1,2-Diacyl-sn-glycerol (1-octadecanoyl,2-(9Z)-octadecenoyl, 18:0/18:1(9Z)) + pinolenic acid (18:3(5Z,9Z,12Z)) (rxn35109)
- H2O + Triacylglycerol (18:1(11Z)/18:1(11Z)/18:3(5Z,9Z,12Z)) <=> H+ + 1,2-Diacyl-sn-glycerol (1,2-di-(11Z)-octadecenoyl, 18:1(11Z)/18:1(11Z)) + pinolenic acid (18:3(5Z,9Z,12Z)) (rxn35115)
- H2O + Triacylglycerol (18:1(11Z)/18:1(9Z)/18:3(5Z,9Z,12Z)) <=> H+ + 1,2-Diacyl-sn-glycerol (1-(11Z)-octadecenoyl,2-(9Z)-octadecenoyl, 18:1(11Z)/18:1(9Z)) + pinolenic acid (18:3(5Z,9Z,12Z)) (rxn35121)
- H2O + Triacylglycerol (18:1(9Z)/18:1(11Z)/18:3(5Z,9Z,12Z)) <=> H+ + 1,2-Diacyl-sn-glycerol (1-(9Z)-octadecenoyl,2-(11Z)-octadecenoyl, 18:1(9Z)/18:1(11Z)) + pinolenic acid (18:3(5Z,9Z,12Z)) (rxn35127)
- H2O + Triacylglycerol (18:1(9Z)/18:1(9Z)/18:3(5Z,9Z,12Z)) <=> H+ + 1,2-Diacyl-sn-glycerol (1,2-di-(9Z)-octadecenoyl, 18:1(9Z)/18:1(9Z)) + pinolenic acid (18:3(5Z,9Z,12Z)) (rxn35133)
- H2O + phosphatidylethanolamine (18:0/18:3(5Z,9Z,12Z)) <=> H+ + L-2-Lysophosphatidylethanolamine + pinolenic acid (18:3(5Z,9Z,12Z)) (rxn35185)
- H2O + phosphatidylethanolamine (18:1(11Z)/18:3(5Z,9Z,12Z)) <=> H+ + 1-Acyl-sn-glycero-3-phosphoethanolamine (18:1(11Z)) + pinolenic acid (18:3(5Z,9Z,12Z)) (rxn35189)
- H2O + phosphatidylethanolamine (18:1(9Z)/18:3(5Z,9Z,12Z)) <=> H+ + 1-Acyl-sn-glycero-3-phosphoethanolamine (18:1(9Z)) + pinolenic acid (18:3(5Z,9Z,12Z)) (rxn35193)
- H2O + phosphatidylethanolamine (18:2(9Z,12Z)/18:3(5Z,9Z,12Z)) <=> H+ + 1-Acyl-sn-glycero-3-phosphoethanolamine (18:2(9Z,12Z)) + pinolenic acid (18:3(5Z,9Z,12Z)) (rxn35195)
Consumed in:
- ATP + CoA + pinolenic acid (18:3(5Z,9Z,12Z)) <=> PPi + AMP + pinolenyl-coa (rxn34756)